Organism: Nitrosomonas europaea (strain ATCC 19718 / CIP 103999 / KCTC 2705 / NBRC 14298)

Member: Anhydro-N-acetylmuramic acid kinase, gene anmK (NE1429), UniProt Q82UQ3, EC 2.7.1.170
  1,6-anhydro-N-acetyl-beta-muramate + ATP + H2O = N-acetyl-D-muramate 6-phosphate + ADP + H(+) [RHEA:24952]
  Evidence for the pathway: by sequence model
Member: Beta-hexosaminidase, gene nagZ (NE2320), UniProt Q82SJ8, EC 3.2.1.52
  Hydrolysis of terminal non-reducing N-acetyl-D-hexosamine residues in N-acetyl-beta-D-hexosaminides.
  Location: Cytoplasm
  Function: Plays a role in peptidoglycan recycling by cleaving the terminal beta-1,4-linked N-acetylglucosamine (GlcNAc) from peptide-linked peptidoglycan fragments, giving rise to free GlcNAc, anhydro-N-acetylmuramic acid and anhydro-N-acetylmuramic acid-linked peptides.
  Evidence for the pathway: by sequence model

Pathway: peptidoglycan recycling (cell wall biogenesis) in Nitrosomonas europaea (strain ATCC 19718 / CIP 103999 / KCTC 2705 / NBRC 14298).
